Pathway: polypeptide chain elongation
Organism: Natranaerobius thermophilus (strain ATCC BAA-1301 / DSM 18059 / JW/NM-WN-LF)

Class: Protein biosynthesis

Member: Elongation factor P, gene efp (Nther_1717), UniProt B2A549
  Location: Cytoplasm
  Function: Involved in peptide bond synthesis. Stimulates efficient translation and peptide-bond synthesis on native or reconstituted 70S ribosomes in vitro. Probably functions indirectly by altering the affinity of the ribosome for aminoacyl-tRNA, thus increasing their reactivity as acceptors for peptidyl transferase.
  Evidence for the pathway: by sequence model
